Mannose and fructose metabolism

Organism: Theileria annulata Ankara
Source: Library of Apicomplexan Metabolic Pathways (LAMP)

Enzymes:
- Hexokinase; EC Number: 2.7.1.1; Gene id: TA19800
- Hexokinase; EC Number: 2.7.1.1; Gene id: TA19810
- Mannose-1-phosphate guanylyltransferase; EC Number: 2.7.7.13; Gene id: TA14300
- Mannose-6-phosphate isomerase; EC Number: 5.3.1.8; Gene id: TA11125
- Phosphomannomutase; EC Number: 5.4.2.8; Gene id: TA07020

The mannose and fructose metabolism pathway presented here is shorter than the pathway for Toxoplasma gondii. This pathway utilises fructose, a hexose (may be from host) and fructose-6-phosphate, a glycolysis intermediate for the production of important nucleotide sugar GDP-D-mannose in Theileria species. This is an essential substrate for glycosylphosphatidylinositol (GPI) anchor biosynthesis and dolichol metabolism. GDP-L-fucose is also synthesised in T. gondii and Plasmodium falciparum, which is missing in Cryptosporidium and Theileria species.

Sources and fates of metabolites:
- substrate beta-D-Fructose-6P, from Glycolysis
- product GDP-D-Mannose, used in Dolichol metabolism
- substrate beta-D-Fructose, from Host
- substrate D-Mannose, from Host
